Overview of prominent metabolic and medically relevant features of C
Complete Genome Sequence and Analysis of the Multiresistant Nosocomial Pathogen Corynebacterium jeikeium K411, a Lipid-Requiring Bacterium of the Human Skin Flora. Andreas Tauch, et al. J Bacteriol. 2005 Jul;187(13):4671-4682. PMC1151758, F3

Overview of prominent metabolic and medically relevant features of C. jeikeium K411 deduced from the complete genome sequence. Processes and relevant proteins associated primarily with carbohydrate metabolism (yellow), fatty acid metabolism (blue), iron and manganese uptake (orange), antibiotic efflux (green), and virulence (red) are indicated. Putative transport systems are shown within the cell membrane; the numbers in parentheses indicate the approximate numbers of each type. Structural elements of ABC transporters are depicted as circles for membrane-spanning permeases and diamonds for nucleotide-binding proteins; other transporters are drawn as ovals. Major metabolic pathways are shown in the center of the cell; the numbers in parentheses indicate the numbers of paralogous genes present in the C. jeikeium K411 genome. Prominent proteins most likely secreted by the machinery of the general secretory (sec) pathway are shown on the right, along with sortase (SrtA) processed proteins and a predicted collagen adhesin (CbpA), which are anchored to the cell wall. The putative membrane-damaging role of the predicted virulence factors, ensuring the availability of exogenous fatty acids for growth of C. jeikeium, is indicated.

Possible Homo sapiens genes, matched automatically to the figure's text: FADD, SLC11A1, PRTN3
